MNXR207026: reaction in the MetaNetX namespace

Reaction: L-lysine + L-isoleucine + L-tryptophan = Tryptophanyl-Isoleucyl-Lysine + 2 H2O
Mass and charge balanced.
Compounds:
- L-lysine (MNXM1364268; chebi:32551), C6H15N2O2, charge 1, SMILES [NH3+]CCCC[C@H]([NH3+])C(=O)[O-]
- L-isoleucine (MNXM728337; chebi:58045), C6H13NO2, charge 0, SMILES CC[C@H](C)[C@H]([NH3+])C(=O)[O-]
- L-tryptophan (MNXM741553; chebi:57912), C11H12N2O2, charge 0, SMILES [NH3+][C@@H](CC1=CNC2=C1C=CC=C2)C(=O)[O-]
- Tryptophanyl-Isoleucyl-Lysine (MNXM1560783; vmhM:trpilelys), C23H36N5O4, charge 1, SMILES CCC(C)C(N=C(O)C(N)CC1=CNC2=CC=CC=C12)C(O)=NC(CCCC[NH3+])C(=O)O
- H2O (WATER; mnx:WATER), H2O, charge 0, SMILES [H]O[H]

The same reaction in each source database:
- VMH TRPILELYSr: 2 Water + Tryptophanyl-Isoleucyl-Lysine => L-lysine + L-isoleucine + L-tryptophan
